STAT1 (Homo sapiens): relations recorded in Comparative Toxicogenomics Database
Pathway Commons computed the links between genes from records about chemicals. Many just mean that two genes share a chemical or a treatment in the cited papers.

STAT1 changes the state of HIF1A [PMID 19403854]; PTK2.
STAT1 controls expression of CEBPE [PMID 16918696]; CLIP1 [PMID 16574066]; IRF1 [PMID 8608597, 8608598, 9336467, 10820245, 14670297, 17606919]; IRF7 [PMID 19994902]; IRF8 [PMID 16918696]; ITGAM [PMID 23825585]; STAT2 [PMID 16918696]; VEGFA [PMID 19403854].
STAT1 has its expression controlled by CYP3A4 [PMID 33884520]; ESR2 [PMID 20884965]; IFNA1 [PMID 20370541]; IFNA13 [PMID 20370541]; IFNB1; IFNG [PMID 19269302, 31596606]; INS [PMID 31596606]; IRF7 [PMID 31154625]; NOG [PMID 27188386]; SOCS3 [PMID 29031523]; TNF [PMID 30096344].
STAT1 has its state changed by ABCB1 [PMID 15112361, 16077199]; AGT; CNTF; EGF [PMID 7741752, 8378775, 8621573]; FYN [PMID 9153303, 9355737, 10358045, 11369651, 12481435, 15007386 and 8 more]; IFNA1 [PMID 7510216, 8232552, 10982844, 16214811, 17351669, 32953130]; IFNA13 [PMID 7510216, 8232552, 10982844, 16214811, 17351669, 32953130]; IFNB1 [PMID 7510216, 8232552, 10982844, 16214811, 17351669, 32953130]; IFNG [PMID 1281555, 7514165, 7537214, 7657660, 7690989, 8156998 and 14 more]; IL1B; IL6 [PMID 1281555, 7510216, 7512451, 7514165, 7537214, 7690989 and 11 more]; OSM; PPARG [PMID 32917723]; SLC22A1 [PMID 16077199, 24947867]; SLCO1A2 [PMID 16077199, 24947867]; SLCO1B1 [PMID 16077199, 24947867]; SLCO1B3 [PMID 16077199, 24947867]; SLCO2A1 [PMID 16077199, 24947867]; SLCO2B1 [PMID 16077199, 24947867]; SLCO5A1 [PMID 16077199, 24947867]; TNF [PMID 19549798]; TP53 [PMID 16204068].
STAT1 is affected by (+)-catechin [PMID 15465739]; (+)-taxifolin [PMID 12044887]; (-)-epigallocatechin 3-gallate [PMID 22079256, 32512070]; (S)-colchicine [PMID 28086195]; (S)-naringenin [PMID 36235125]; 1,4-benzoquinone [PMID 31248982]; 1-(5-Isoquinolinesulfonyl)-2-Methylpiperazine [PMID 11882386]; 1-chloro-2,4-dinitrobenzene [PMID 17374397]; 1-naphthyl isothiocyanate [PMID 27344345]; 15-deoxy-delta(12,14)-prostaglandin J2 [PMID 12847270]; 17beta-estradiol [PMID 16514628, 19619570, 21185374, 23373633, 32145629, 35192832]; 2,2',4,4'-Tetrabromodiphenyl ether [PMID 31675489]; 2,3,7,8-tetrachlorodibenzodioxine [PMID 12377990, 14708085, 16704738, 19619570, 22262711]; 2,4,6-tribromophenol [PMID 31675489]; 2,6-dichloroindophenol [PMID 19635391]; 2-(2-amino-3-methoxyphenyl)chromen-4-one [PMID 23825585]; 22-Hydroxycholesterol [PMID 21268089]; 3,3',4,4',5-pentachlorobiphenyl [PMID 22262711]; 3-Nitrobenzanthrone [PMID 34036453]; 3-isobutyl-1-methyl-7H-xanthine [PMID 31596606]; 4-(N-nitrosomethylamino)-1-(3-pyridyl)butan-1-one [PMID 16582591, 16835749]; 4-(ethoxymethylene)-2-phenyloxazol-5-one [PMID 17374397]; 4-\{[(5,5,8,8-tetramethyl-5,6,7,8-tetrahydronaphthalen-2-yl)carbonyl]amino\}benzoic acid [PMID 16085646]; 5-aza-2'-deoxycytidine [PMID 18649362]; 5-fluorouracil [PMID 34151400].
STAT1 is affected by 6alpha-methylprednisolone [PMID 19192274]; 9-cis-retinoic acid [PMID 16085646, 21268089]; Arsenic [PMID 27838757]; Arsenic Trioxide [PMID 14668793, 16914093, 17121903]; Bisphenol B [PMID 34186270]; CARBENOXOLONE [PMID 23678415]; Ca ++ [PMID 11972023, 12817007, 26609140]; Chitosamine [PMID 16431966, 17238806]; Copper [PMID 30911355]; DDT [PMID 9070211]; Dasatinib [PMID 23825585]; Delta(9)-tetrahydrocannabinol [PMID 30026298]; FR900359 [PMID 37730182]; Flavonoids analog [PMID 15465739]; Glucosamine [PMID 16431966, 17238806]; ICI D1694 [PMID 16204068]; Interferon beta-1b [PMID 29031523]; Itraconazole [PMID 24471457]; L-ascorbic acid [PMID 16896058, 30597948]; Luliconazole [PMID 24471457]; Mecamylamine [PMID 16582591, 16835749]; Methylthiouracil [PMID 26298005]; N'-Nitrosonornicotine [PMID 16582591, 16835749]; N(alpha)-methyl-L-tryptophan [PMID 31054353]; N,N,N',N'-tetrakis(2-pyridylmethyl)ethylenediamine [PMID 19013360].
STAT1 is affected by N-acetyl-L-cysteine [PMID 12902192, 16896058, 19061877, 20525893]; N-benzyloxycarbonyl-L-leucyl-L-leucyl-L-leucinal [PMID 20945414]; Nicotine [PMID 31154625]; PF-956980 [PMID 23968543]; Resveratrol [PMID 18089832, 19397895, 23557933]; Ro 41-5253 [PMID 16007204, 16085646]; Rosiglitazone [PMID 21268089, 31596606]; S-(1,2-dichlorovinyl)-L-cysteine [PMID 35811015]; SB 203580 [PMID 16355272, 20525893]; Salinomycin [PMID 32822738]; Sulfates [PMID 25395096]; Thioctic Acid [PMID 19635391, 28086195]; Trachelogenin [PMID 25100250]; U0126 [PMID 23825585]; Vincristine [PMID 16001973]; Vitamin E [PMID 19244175]; Zinc deficiency [PMID 28086195]; acrolein [PMID 32699268]; actinomycin D [PMID 16001973]; afimoxifene [PMID 16514628]; aflatoxin B1 [PMID 20106945, 21641981]; all-trans-retinoic acid [PMID 16007204, 16085646, 16140955, 16636311, 20945414, 33167477]; allopurinol [PMID 18322232]; alpha phellandrene [PMID 25075043]; alpha-pinene [PMID 32699268].
STAT1 is affected by amantadine [PMID 15918519]; aminoguanidine [PMID 19061877]; amiodarone [PMID 35641671]; amorolfine [PMID 24471457]; anthra[1,9-cd]pyrazol-6(2H)-one [PMID 26609140]; antimonite [PMID 32076005]; apocynin [PMID 18322232]; aristolochic acid A [PMID 33212167]; arsenite(3-) [PMID 22959463, 32076005]; azathioprine [PMID 19192274]; benzo[a]pyrene [PMID 19152381, 20624995, 22228805, 27901495, 32234424, 35641671]; bisphenol A [PMID 29275510, 30816183, 32145629, 32528016, 34186270, 34947998 and 4 more]; bisphenol F [PMID 34186270]; busulfan [PMID 35641671]; butenafine [PMID 24471457]; cadmium atom [PMID 16843830, 32917723]; cadmium dichloride [PMID 16843830, 18560533, 19635391, 33453195]; caffeine [PMID 35688186]; cannabidiol [PMID 30096889]; carbamazepine [PMID 24752500]; caryophyllene [PMID 28624443]; cerium [PMID 35641671]; chelator [PMID 30911355]; chromium(6+) [PMID 12902192, 17078813, 19994902]; coniferyl aldehyde [PMID 27378624].
STAT1 is affected by copper(II) sulfate [PMID 16896058]; coumarin [PMID 35688186]; curcumin [PMID 16959222]; cyclosporin A [PMID 22147139]; cytochalasin D [PMID 28086195]; dexamethasone [PMID 31596606]; diclofenac [PMID 19192274, 22285467, 24752500, 26609140]; diethylstilbestrol [PMID 15766595, 17011747, 21041162]; dimethylarsinous acid [PMID 20886546]; dinitrogen oxide [PMID 15748169]; divanadium pentaoxide [PMID 17459161, 18322232]; dorsomorphin [PMID 27188386]; doxorubicin [PMID 16001973, 29803840]; ethyl methanesulfonate [PMID 23649840]; eugenol [PMID 17374397]; formaldehyde [PMID 23649840]; fulvestrant [PMID 16514628]; genistein [PMID 20884965]; geraniol [PMID 27683099]; glutathione [PMID 16896058]; hydrogen peroxide [PMID 10364193, 15748169, 18322232, 19635391]; hydroquinone [PMID 31256213]; imatinib methanesulfonate [PMID 21935477]; indometacin [PMID 15631656, 16572323]; iopamidol [PMID 29705293].
STAT1 is affected by irinotecan [PMID 16204068]; ivermectin [PMID 32959892]; ketoconazole [PMID 24471457]; lead(0) [PMID 31636367]; lipopolysaccharide [PMID 10975854, 12584205, 18323514, 20423518, 20861358, 21135123 and 20 more]; mercury dichloride [PMID 16896058, 19635391]; methotrexate [PMID 19192274, 21678067]; methylarsonous acid [PMID 20886546, 22108045, 25177542]; methylmercury chloride [PMID 28001369]; mevalonic acid [PMID 18453621]; nickel atom [PMID 23195993, 24768652, 25583101]; nickel sulfate [PMID 17374397, 20525893, 25957741]; nitrofurantoin [PMID 15748169]; o-anisidine [PMID 28089782]; oridonin [PMID 31594861]; ozone [PMID 19061877, 32699268]; paracetamol [PMID 21420995, 22230336, 27761495]; paraquat [PMID 34097952]; perfluorooctanoic acid [PMID 37738295]; phenethyl isothiocyanate [PMID 20423518, 23724058]; phenylarsine oxide [PMID 11882386]; phenylmercury acetate [PMID 26272509, 27188386]; platycodin D [PMID 24854572]; poly(I:C) [PMID 31154625]; polycyclic arene [PMID 10706243].
STAT1 is affected by polyphenol [PMID 15465739]; ponatinib [PMID 19878872]; potassium chromate [PMID 22079256]; potassium dichromate [PMID 17078813]; protein kinase inhibitor [PMID 24471457]; quercetin [PMID 15309432, 16077199, 21632981, 36982678]; raloxifene hydrochloride [PMID 16514628]; rotenone [PMID 15748169, 19635391]; ruxolitinib [PMID 22941906, 28365849]; silver molecular entity [PMID 30096344]; simvastatin [PMID 17507688, 18453621, 19886038, 21268089]; sodium arsenite [PMID 17224793, 19168569, 29039521]; sodium aurothiomalate [PMID 19192274]; tamibarotene [PMID 15498508]; tamoxifen [PMID 19155303]; temozolomide [PMID 31758290]; terbinafine [PMID 24471457]; tert-butyl hydroperoxide [PMID 15336504]; testosterone enanthate [PMID 17440010]; tetrahydropalmatine [PMID 20109541]; thiophenes [PMID 16140955]; tofacitinib [PMID 21383241, 21548952, 22121136, 22941906, 23968543, 25398374 and 3 more]; ursodeoxycholic acid [PMID 15918519]; valsartan [PMID 12846741]; vincaleukoblastine [PMID 28086195].
STAT1 is affected by volatile organic compound [PMID 32699268]; zidovudine [PMID 20370541]; zinc oxide [PMID 27185063]; zinc protoporphyrin [PMID 19061877]; zinc sulfate [PMID 16896058, 19013360]; zoledronic acid [PMID 24714768].
STAT1 is in a complex with CCL2; STAT3 [PMID 8662591, 12039028, 14681455, 15561601, 24058793]; TRADD.